MNXR133507: prostaglandin-F synthase

Reaction: Unknown (MNXM1104963) + NADP(+) (MNXM5) = NADPH (MNXM738702) + prostaglandin J2 (MNXM7704)
Not balanced or not checked.
EC numbers: 1.1.1.188 (prostaglandin-F synthase)

The same reaction in each source database:
- SABIO-RK 7833: H+ + NADPH + Prostaglandin J2 = Unknown + NADP+
